MNXR161821: Phospholipid: diacylglycerol acyltransferase (18:1(9Z)/16:1(9Z)/18:1(9Z))

Reaction: 1-16:0-2-lysophosphatidylcholine (MNXM1091649) + Triacylglycerol (18:1(9Z)/16:1(9Z)/18:1(9Z)) (MNXM1094217) = Phosphatidylcholine(16:0/18:1(9Z)) (MNXM1093721) + 1,2-Diacyl-sn-glycerol (1-(9Z)-octadecenoyl,2-(9Z)-hexadecenoyl, 18:1(9Z)/16:1(9Z)) (MNXM147343)
Not balanced or not checked.
Compounds:
- 1-16:0-2-lysophosphatidylcholine (MNXM1091649; biggM:1agpc160)
- Triacylglycerol (18:1(9Z)/16:1(9Z)/18:1(9Z)) (MNXM1094217; biggM:tag1819Z1619Z1819Z)
- Phosphatidylcholine(16:0/18:1(9Z)) (MNXM1093721; biggM:pc1601819Z)
- 1,2-Diacyl-sn-glycerol (1-(9Z)-octadecenoyl,2-(9Z)-hexadecenoyl, 18:1(9Z)/16:1(9Z)) (MNXM147343; biggM:12dgr1819Z1619Z)

The same reaction in each source database:
- BiGG PLDAGAT_OLE_HDE_OLE_PC_2_c (Phospholipid: diacylglycerol acyltransferase (18:1(9Z)/16:1(9Z)/18:1(9Z))): 1-16:0-2-lysophosphatidylcholine + Triacylglycerol (18:1(9Z)/16:1(9Z)/18:1(9Z)) = 1,2-Diacyl-sn-glycerol (1-(9Z)-octadecenoyl,2-(9Z)-hexadecenoyl, 18:1(9Z)/16:1(9Z)) + Phosphatidylcholine(16:0/18:1(9Z))
